MBA1 (SGD:S000000389)
Organism: Saccharomyces cerevisiae S288C
Type: Gene Ontology causal activity model

Annotated activities:
- MBA1 has mitochondrial ribosome binding [PMID 16601683]
- MBA1 acts in protein insertion into mitochondrial inner membrane from matrix [PMID 16601683]
- MBA1 acts in inner mitochondrial membrane organization [PMID 11381092]
- MBA1 acts in positive regulation of mitochondrial translation [PMID 20427570]
Other statements:
- MBA1 (located in mitochondrial inner membrane) [PMID 11381092]
- MBA1 (located in mitochondrion) [PMID 16823961]